iCN900: D-Arginine and D-ornithine metabolism
Organism: Clostridioides difficile 630
5 reactions and 8 genes.

1. ORNR
   Ornithine => H+ + D-Ornithine  (cytosol)
   Genes: racX or CD630_28190 or orr

2. O45AM
   D-Ornithine => (2R,4S)-2,4-diaminopentanoate  (cytosol)
   Genes: oraS and oraE

3. DOP1
   (2R,4S)-2,4-diaminopentanoate + H2O + NADP+ => 2-amino-4-oxopentanoate + NADPH + Ammonium  (cytosol)
   Genes: ord

4. A24T
   2-amino-4-oxopentanoate + CoA => Acetyl-CoA + D-Alanine  (cytosol)
   Genes: ortA and ortB

5. DOP2
   (2R,4S)-2,4-diaminopentanoate + H2O + NAD+ => 2-amino-4-oxopentanoate + NADH + Ammonium  (cytosol)
   Genes: ord